Relations of Homo sapiens ODAPH in Comparative Toxicogenomics Database, through Pathway Commons
Gene-to-gene relations here were derived automatically, often by joining two papers through a shared chemical. They need not mean that one gene acts on the other.

ODAPH has its expression controlled by TGFB1 [PMID 30165855].
ODAPH is affected by 17beta-estradiol [PMID 30165855, 36828454]; 2-palmitoylglycerol [PMID 37199045]; acrylamide [PMID 32763439]; aristolochic acid A [PMID 33212167]; benzo[a]pyrene [PMID 27901495]; beta-naphthoflavone [PMID 32858204]; bis(2-ethylhexyl) phthalate [PMID 31163220]; bisphenol A [PMID 36828454]; diuron [PMID 35967413]; triclosan [PMID 30510588]; zearalenone [PMID 36828454].